Pathway: AMP biosynthesis via salvage pathway
Organism: Pseudomonas entomophila (strain DSM 28517 / CCUG 61470 / CECT 7985 / L48)

Class: Purine metabolism

Sub-pathway: AMP from ADP
Step 1 of 1: Adenylate kinase, gene adk (PSEEN1265), UniProt Q1IDV1, EC 2.7.4.3
  AMP + ATP = 2 ADP [RHEA:12973]
  Location: Cytoplasm
  Evidence for the pathway: by sequence model

Sub-pathway: AMP from adenine
Step 1 of 1: Adenine phosphoribosyltransferase, gene apt (PSEEN1791), UniProt Q1ICH9, EC 2.4.2.7
  AMP + diphosphate = 5-phospho-alpha-D-ribose 1-diphosphate + adenine [RHEA:16609]
  Location: Cytoplasm
  Evidence for the pathway: by sequence model
